Equation: adenosine(58) in tRNA + S-adenosyl-L-methionine = N(1)-methyladenosine(58) in tRNA + S-adenosyl-L-homocysteine + H(+)
Left side:
- adenosine(58) in tRNA: GENERIC:10365; reactive part AMP residue (CHEBI:74411, position 58)
- S-adenosyl-L-methionine [S-adenosyl-L-methionine zwitterion]: CHEBI:59789; formula C15H23N6O5S, charge 1; SMILES C[S+](CC[C@H]([NH3+])C(=O)[O-])C[C@H]1O[C@@H](n2cnc3c(N)ncnc32)[C@H](O)[C@@H]1O
Right side:
- N(1)-methyladenosine(58) in tRNA: GENERIC:10366; reactive part N(1)-methyladenosine 5'-phosphate residue (CHEBI:74491, position 58)
- S-adenosyl-L-homocysteine [S-adenosyl-L-homocysteine zwitterion]: CHEBI:57856; formula C14H20N6O5S, charge 0; SMILES Nc1ncnc2c1ncn2[C@@H]1O[C@H](CSCC[C@H]([NH3+])C(=O)[O-])[C@@H](O)[C@H]1O
- H(+) [hydron]: CHEBI:15378; formula H, charge 1; SMILES [H+]
Reaction SMILES (left to right): *O[C@H]1[C@@H](O)[C@H](N2C=NC3=C2N=CN=C3N)O[C@@H]1COP(*)(=O)[O-].C[S+](CC[C@H]([NH3+])C(=O)[O-])C[C@H]1O[C@@H](N2C=NC3=C2N=CN=C3N)[C@H](O)[C@@H]1O>>*O[C@H]1[C@@H](O)[C@H](N2C=NC3=C2N=CN(C)C3=N)O[C@@H]1COP(*)(=O)[O-].NC1=NC=NC2=C1N=CN2[C@@H]1O[C@H](CSCC[C@H]([NH3+])C(=O)[O-])[C@@H](O)[C@H]1O.[H+]
Status: approved, chemically balanced.
Specific form of: an adenosine in tRNA + S-adenosyl-L-methionine = an N(1)-methyladenosine in tRNA + S-adenosyl-L-homocysteine + H(+) (RHEA:49132)

Enzymes curated in Swiss-Prot (22 proteins, 21 organisms):
- Homo sapiens (Human): TRMT61A (Q96FX7; experimental; PMID:16043508); TRMT61B (Q9BVS5; experimental; PMID:23097428)
- Mycobacterium tuberculosis (strain ATCC 25618 / H37Rv): trmI (P9WFZ1; experimental; PMID:14960715)
- Thermus thermophilus (strain ATCC BAA-163 / DSM 7039 / HB27): trmI (Q8GBB2; experimental; PMID:12682365)
- Aspergillus fumigatus (strain ATCC MYA-4609 / CBS 101355 / FGSC A1100 / Af293) (Neosartorya fumigata): trm61 (Q4WUT7; by sequence model)
- Aspergillus oryzae (strain ATCC 42149 / RIB 40) (Yellow koji mold): trm61 (Q2U3W4; by sequence model)
- Bos taurus (Bovine): TRMT61A (A6H791; by sequence model)
- Candida albicans (strain SC5314 / ATCC MYA-2876) (Yeast): TRM61 (Q5A416; by sequence model)
- Candida glabrata (strain ATCC 2001 / BCRC 20586 / JCM 3761 / NBRC 0622 / NRRL Y-65 / CBS 138) (Yeast) (Nakaseomyces glabratus): TRM61 (Q6FL77; by sequence model)
- Cryptococcus deneoformans (strain B-3501A) (Cryptococcus neoformans var. neoformans serotype D): TRM61 (P0CS09; by sequence model)
- Cryptococcus deneoformans (strain JEC21 / ATCC MYA-565) (Cryptococcus neoformans var. neoformans serotype D): TRM61 (P0CS08; by sequence model)
- Debaryomyces hansenii (strain ATCC 36239 / CBS 767 / BCRC 21394 / JCM 1990 / NBRC 0083 / IGC 2968) (Yeast) (Torulaspora hansenii): TRM61 (Q6BX32; by sequence model)
- Dictyostelium discoideum (Social amoeba): trmt61a (Q86JJ0; by similarity)
- Eremothecium gossypii (strain ATCC 10895 / CBS 109.51 / FGSC 9923 / NRRL Y-1056) (Yeast) (Ashbya gossypii): TRM61 (Q755M8; by sequence model)
- Kluyveromyces lactis (strain ATCC 8585 / CBS 2359 / DSM 70799 / NBRC 1267 / NRRL Y-1140 / WM37) (Yeast) (Candida sphaerica): TRM61 (Q6CN53; by sequence model)
- Mus musculus (Mouse): Trmt61a (Q80XC2; by sequence model)
- Mycobacterium tuberculosis (strain CDC 1551 / Oshkosh): trmI (P9WFZ0; by sequence model)
- Rattus norvegicus (Rat): Trmt61a (Q6AY46; by sequence model)
- Saccharomyces cerevisiae (strain ATCC 204508 / S288c) (Baker's yeast): GCD14 (P46959; by sequence model)
- Schizosaccharomyces pombe (strain 972 / ATCC 24843) (Fission yeast): cpd1 (O14307; by sequence model)
- Thermus thermophilus (strain ATCC 27634 / DSM 579 / HB8): trmI (Q5SKN4; by sequence model)
- Yarrowia lipolytica (strain CLIB 122 / E 150) (Yeast) (Candida lipolytica): TRM61 (Q6C0P9; by sequence model)

Literature: PMID:12682365, PMID:22102254, PMID:14960715, PMID:10779558

Enzyme classification: EC 2.1.1.220, tRNA (adenine(58)-N(1))-methyltransferase
Gene Ontology function: GO:0160107 tRNA (adenine(58)-N1)-methyltransferase activity
Cross-references: MetaCyc RXN-12466
Rhea entry RHEA:43152.
